rubiginosins biosynthetic gene cluster (FunBGCs FBGC00172)

Organism: Hypoxylon rubiginosum MUCL 52887
Core enzymes: NR-PKS

Genes, in cluster order
- hraza2M (UOS85803.1): FAD-linked oxidoreductase Hraza2M
- hraza2L (UOS85804.1): dehydrogenase Hraza2L
- hraza2K (UOS85805.1): major facilitator superfamily transporter Hraza2K
- hraza2J (UOS85806.1): FAD-linked oxidoreductase Hraza2J
- hraza2I (UOS85807.1): major facilitator superfamily transporter Hraza2I
- hraza2H (UOS85808.1): transcription factor Hraza2H
- hraza2G (UOS85809.1): transcription factor Hraza2G
- hraza2A (UOS85810.1): polyketide synthase Hraza2A
- hraza2F (UOS85811.1): cytochrome P450 monooxygenase Hraza2F
- hraza2E (UOS85812.1): acyltransferase Hraza2E
- hraza2D (UOS85813.1): FAD-dependent monooxygenase Hraza2D
- hraza2N (UOS85814.1): hypothetical protein Hraza2N
- hraza2C (UOS85815.1): acetyltransferase Hraza2C
- hraza2B (UOS85816.1): acetyltransferase Hraza2B

References: doi:10.1002/ejoc.202001661